D-alanine--D-alanyl carrier protein ligase (gene DLTA, UniProt P59591, HMDBP13862); also called DCL, D-alanine--poly(phosphoribitol) ligase subunit 1, D-alanine-activating enzyme, DAE

Organism: Streptococcus agalactiae 2603V/R
EC: 6.2.1.54
Specific function: Catalyzes the first step in the D-alanylation of lipoteichoic acid (LTA), the activation of D-alanine and its transfer onto the D-alanyl carrier protein (Dcp) DltC. In an ATP-dependent two-step reaction, forms a high energy D-alanyl-AMP intermediate, followed by transfer of the D-alanyl residue as a thiol ester to the phosphopantheinyl prosthetic group of the Dcp. D-alanylation of LTA plays an important role in modulating the properties of the cell wall in Gram-positive bacteria, influencing the net charge of the cell wall.
Domains: AMP-binding (PF00501), DUF4009 (PF13193)

Associated metabolites
Lipoteichoic acid

Pathways
Cationic antimicrobial peptide (CAMP) resistance (map01503); D-Amino acid metabolism (map00470); lipoteichoic acid biosynthesis; Two-component system (map02020)

Gene Ontology
Biological process: lipoteichoic acid biosynthetic process
Cellular component: cytoplasm
Molecular function: ATP binding; D-alanine [D-alanyl carrier protein] ligase activity

References
PMID 12200547